Can Nimesulide Nanoparticles Be a Therapeutic Strategy for the Inhibition of the KRAS/PTEN Signaling Pathway in Pancreatic Cancer?
Can Nimesulide Nanoparticles Be a Therapeutic Strategy for the Inhibition of the KRAS/PTEN Signaling Pathway in Pancreatic Cancer?. Roseane Guimarães Ferreira, et al. Front Oncol. 2021;11:594917. PMC8329661, F5

Nimesulide in PANC−1 cells. Nimesulide inhibits proliferation and promotes apoptosis of PANC-1 cells (cell line isolated from a ductal pancreatic adenocarcinoma) via increased expression of PTEN. AKT regulates a series of important effector proteins, such as NFkB, COX-2, VEGF, Bcl-2, and Bax. Nimesulide inhibits angiogenesis by inducing an increase in PTEN levels and leading to suppression of AKT by decreasing VEGF levels. PTEN reactivation appears to be related to a decreased expression of COX-2 and also acts by suppressing AKT and consequently inhibiting NF-kB, which decreases the expression of COX-2. From: Author.

Candidate Homo sapiens genes, from OCR of the figure and alias matching: KRAS, PTEN, MT-CO2
